MNXR172702: L-iditol 2-dehydrogenase

Reaction: NADH (MNXM10) + Unknown (MNXM1104963) = (R)-1,2-Hexanediol (MNXM1100107) + NAD(+) (MNXM8)
Not balanced or not checked.
Compounds:
- NADH (MNXM10; chebi:57945), C21H27N7O14P2, charge -2, SMILES NC(=O)C1=CN([C@@H]2O[C@H](COP(=O)([O-])OP(=O)([O-])OC[C@H]3O[C@@H](N4C=NC5=C4N=CN=C5N)[C@H](O)[C@@H]3O)[C@@H](O)[C@H]2O)C=CC1
- Unknown (MNXM1104963; sabiorkM:7)
- (R)-1,2-Hexanediol (MNXM1100107; sabiorkM:30842)
- NAD(+) (MNXM8; chebi:57540), C21H26N7O14P2, charge -1, SMILES NC(=O)C1=CC=C[N+]([C@@H]2O[C@H](COP(=O)([O-])OP(=O)([O-])OC[C@H]3O[C@@H](N4C=NC5=C4N=CN=C5N)[C@H](O)[C@@H]3O)[C@@H](O)[C@H]2O)=C1
EC numbers: 1.1.1.14 (L-iditol 2-dehydrogenase)

The same reaction in each source database:
- SABIO-RK 14895: NAD+ + (R)-1,2-Hexanediol = Unknown + NADH + H+
